TLR2
Organism: Homo sapiens

Complexes listed under this subunit:
TLR2 x5 [PDB; PDB:1o77, PDB:2z80]
TLR2, CXCR4 [Cellinker, ICELLNET; PMID 20802527]
TLR2-TLR10 toll-like receptor complex: TLR2, TLR10 [ComplexPortal; PMID 34180006, 14755292, 33576548]
TLR2-TLR6 toll-like receptor complex: TLR2, TLR6 [ComplexPortal, SPIKE; PMID 34180006, 14755292, 33576548]